Organism: Bos taurus
Source: iPTMnet
Note: the organism is that of the substrates

Substrates (phosphorylation sites) (1):
- PECAM1 (platelet and endothelial cell adhesion molecule 1): Y689 (UniProt); Y714 (UniProt); PMID 12972546

Enzyme: FER
